Relations of Homo sapiens NDUFA13 in Recon X, through Pathway Commons
The pairs below are inferred automatically from reactions and complexes. Any citations are for those, not for the pair itself.

NDUFA13 catalyses a step that follows the step catalysed by ABAT [PMID 2925663, 7721088, 8155713, 8269919, 8786138, 9417993 and 1 more]; ALDH1B1 [PMID 7180843, 10453733, 11047755, 19185523, 19185524]; ALDH2 [PMID 7180843, 10453733, 11047755, 19185523, 19185524]; ALDH3A2 [PMID 7180843, 10453733, 11047755, 19185523, 19185524]; ALDH7A1 [PMID 7180843, 10453733, 11047755, 19185523, 19185524]; ALDH9A1 [PMID 7180843, 10453733, 11047755, 19185523, 19185524]; CFAP410 [PMID 340460, 2115809, 2923620, 3338458, 7180843, 8401296 and 8 more]; COQ3 [PMID 1965190, 7180843, 7380842, 10777520, 11051212, 19185523 and 1 more]; ENTPD1 [PMID 3081514, 7180843, 19185523, 19185524]; ENTPD3 [PMID 3081514, 7180843, 19185523, 19185524]; ENTPD8 [PMID 3081514, 7180843, 19185523, 19185524]; LEFTY1 [PMID 3597357, 7180843, 9214289, 19185523, 19185524]; MARK1 [PMID 340460, 2115809, 2923620, 3338458, 7180843, 8401296 and 8 more]; PFKL [PMID 340460, 2115809, 2923620, 3338458, 7180843, 8401296 and 8 more]; PFKM [PMID 340460, 2115809, 2923620, 3338458, 7180843, 8401296 and 8 more]; PFKP [PMID 340460, 2115809, 2923620, 3338458, 7180843, 8401296 and 8 more]; PYCR1 [PMID 3597357, 7180843, 9214289, 19185523, 19185524]; PYCR2 [PMID 3597357, 7180843, 9214289, 19185523, 19185524]; PYCR3 [PMID 3597357, 7180843, 9214289, 19185523, 19185524]; VNN1 [PMID 7180843, 10453733, 11047755, 19185523, 19185524]; VNN2 [PMID 7180843, 10453733, 11047755, 19185523, 19185524]; VNN3P [PMID 7180843, 10453733, 11047755, 19185523, 19185524].
NDUFA13 catalyses a step that precedes the step catalysed by ABAT [PMID 2925663, 7721088, 8155713, 8269919, 8786138, 9417993 and 1 more]; ALDH1B1 [PMID 7180843, 10453733, 11047755, 19185523, 19185524]; ALDH2 [PMID 7180843, 10453733, 11047755, 19185523, 19185524]; ALDH3A2 [PMID 7180843, 10453733, 11047755, 19185523, 19185524]; ALDH7A1 [PMID 7180843, 10453733, 11047755, 19185523, 19185524]; ALDH9A1 [PMID 7180843, 10453733, 11047755, 19185523, 19185524]; CFAP410 [PMID 340460, 2115809, 2923620, 3338458, 7180843, 8401296 and 8 more]; ENTPD1 [PMID 3081514, 7180843, 19185523, 19185524]; ENTPD3 [PMID 3081514, 7180843, 19185523, 19185524]; ENTPD8 [PMID 3081514, 7180843, 19185523, 19185524]; LEFTY1 [PMID 3597357, 7180843, 9214289, 19185523, 19185524]; MARK1 [PMID 340460, 2115809, 2923620, 3338458, 7180843, 8401296 and 8 more]; PFKL [PMID 340460, 2115809, 2923620, 3338458, 7180843, 8401296 and 8 more]; PFKM [PMID 340460, 2115809, 2923620, 3338458, 7180843, 8401296 and 8 more]; PFKP [PMID 340460, 2115809, 2923620, 3338458, 7180843, 8401296 and 8 more]; PYCR1 [PMID 3597357, 7180843, 9214289, 19185523, 19185524]; PYCR2 [PMID 3597357, 7180843, 9214289, 19185523, 19185524]; PYCR3 [PMID 3597357, 7180843, 9214289, 19185523, 19185524]; VNN1 [PMID 7180843, 10453733, 11047755, 19185523, 19185524]; VNN2 [PMID 7180843, 10453733, 11047755, 19185523, 19185524]; VNN3P [PMID 7180843, 10453733, 11047755, 19185523, 19185524].
NDUFA13 controls consumption of 4-Aminobutanoate [PMID 2925663, 8155713, 8269919, 8786138, 9417993]; 4-ammoniobutanal [PMID 2925663, 8155713, 8269919, 8786138, 9417993]; coenzyme Q10 [PMID 7180843, 9878551, 11695836, 12231006, 12837546, 14741580 and 5 more].
NDUFA13 controls production of 4-Aminobutanoate [PMID 2925663, 8155713, 8269919, 8786138, 9417993]; 4-ammoniobutanal [PMID 2925663, 8155713, 8269919, 8786138, 9417993]; ubiquinol-10 [PMID 7180843, 19185523, 19185524].
NDUFA13 is in a complex with NDUFA1 [PMID 12611891, 14681455, 16756485, 16828051, 24344204, 30030361]; NDUFA10 [PMID 12611891, 14681455, 16756485, 16828051, 24344204, 30030361]; NDUFA11 [PMID 12611891, 14681455, 15317750, 16756485, 16828051, 24344204 and 1 more]; NDUFA12 [PMID 12611891, 14681455, 15317750, 16756485, 16828051, 24344204 and 1 more]; NDUFA2 [PMID 12611891, 14681455, 15317750, 16756485, 16828051, 24344204 and 1 more]; NDUFA3 [PMID 12611891, 14681455, 16756485, 16828051, 24344204, 30030361]; NDUFA4 [PMID 12611891]; NDUFA5 [PMID 12611891, 14681455, 15317750, 16756485, 16828051, 24344204 and 1 more]; NDUFA6 [PMID 12611891, 14681455, 16756485, 16828051, 24344204, 30030361]; NDUFA7 [PMID 12611891, 14681455, 15317750, 16756485, 16828051, 24344204 and 1 more]; NDUFA8 [PMID 12611891, 14681455, 16756485, 16828051, 24344204, 30030361]; NDUFA9 [PMID 12611891, 14681455, 16756485, 16828051, 24344204, 30030361]; NDUFAB1 [PMID 12611891, 14681455, 16756485, 16828051, 24344204, 30030361]; NDUFB1 [PMID 12611891, 14681455, 16756485, 16828051, 24344204, 30030361]; NDUFB10 [PMID 12611891, 14681455, 16756485, 16828051, 24344204, 30030361]; NDUFB2 [PMID 12611891, 14681455, 16756485, 16828051, 24344204, 30030361]; NDUFB3 [PMID 12611891, 14681455, 16756485, 16828051, 24344204, 30030361]; NDUFB4 [PMID 12611891, 14681455, 16756485, 16828051, 24344204, 30030361]; NDUFB5 [PMID 12611891, 14681455, 16756485, 16828051, 24344204, 30030361]; NDUFB6 [PMID 12611891, 14681455, 16756485, 16828051, 24344204, 30030361]; NDUFB7 [PMID 12611891, 14681455, 16756485, 16828051, 24344204, 30030361]; NDUFB8 [PMID 12611891, 14681455, 16756485, 16828051, 24344204, 30030361]; NDUFB9 [PMID 12611891, 14681455, 16756485, 16828051, 24344204, 30030361]; NDUFC1 [PMID 12611891, 14681455, 16756485, 16828051, 24344204, 30030361]; NDUFC2 [PMID 12611891, 14681455, 16756485, 16828051, 24344204, 30030361].
NDUFA13 is in a complex with NDUFS1 [PMID 12611891, 14681455, 15317750, 16756485, 16828051, 24344204 and 1 more]; NDUFS2 [PMID 12611891, 14681455, 15317750, 16756485, 16828051, 24344204 and 1 more]; NDUFS3 [PMID 12611891, 14681455, 15317750, 16756485, 16828051, 24344204 and 1 more]; NDUFS4 [PMID 12611891, 14681455, 15317750, 16756485, 16828051, 24344204 and 1 more]; NDUFS5 [PMID 12611891, 14681455, 16756485, 16828051, 24344204, 30030361]; NDUFS6 [PMID 12611891, 14681455, 15317750, 16756485, 16828051, 24344204 and 1 more]; NDUFS7 [PMID 12611891, 14681455, 15317750, 16756485, 16828051, 24344204 and 1 more]; NDUFS8 [PMID 12611891, 14681455, 15317750, 16756485, 16828051, 24344204 and 1 more]; NDUFV1 [PMID 12611891, 14681455, 15317750, 16756485, 16828051, 24344204 and 1 more]; NDUFV2 [PMID 12611891, 14681455, 15317750, 16756485, 16828051, 24344204 and 1 more]; NDUFV3 [PMID 12611891, 14681455, 15317750, 16756485, 16828051, 24344204 and 1 more]; TUSC3.